Relations of Homo sapiens SETBP1-DT in Comparative Toxicogenomics Database, through Pathway Commons

SETBP1-DT is affected by gold molecular entity [PMID 34973136].